Organism: Pasteurella multocida (strain Pm70)

Sub-pathway: 5-phospho-alpha-D-ribose 1-diphosphate from D-ribose 5-phosphate (route I)
Step 1 of 1: Ribose-phosphate pyrophosphokinase, gene prs (PM0244), UniProt Q9CP22, EC 2.7.6.1
  D-ribose 5-phosphate + ATP = 5-phospho-alpha-D-ribose 1-diphosphate + AMP + H(+) [RHEA:15609]
  Cofactors: Mg(2+)
  Location: Cytoplasm
  Evidence for the pathway: by sequence model

Pathway: 5-phospho-alpha-D-ribose 1-diphosphate biosynthesis (metabolic intermediate biosynthesis) in Pasteurella multocida (strain Pm70).
